Regulon: Lysine regulon
Species: Shewanella frigidimarina NCIMB 400
Database: RegPrecise 3
Biological process: Lysine biosynthesis
Effector: Lysine
Regulator family: RF00168
Regulog: Lysine - Shewanellaceae
Regulator type: RNA regulatory element
Size: 2 genes in 2 operons
Method: comparative genomics reconstruction; positions are relative to the first gene's start codon

Regulated operons:
- lysW. Element: CAACAAAAGTAGAGG... at -301 (score 105.9). Genes: lysW (Sfri_2746): Predicted lysine transporter, NhaC family.
- lysC. Element: GGAACAGAAGAGGAG... at -308 (score 85.4). Genes: lysC (Sfri_0535): Aspartokinase (EC 2.7.2.4).
